ZDHHC4-mediated palmitoylation of MAVS via CPT1A (Human)
GO-CAM causal activity model. Organism: Homo sapiens.
Gene products: CPT1A, MAVS, TRAF3IP3, ZDHHC4

Activities:
1. protein-macromolecule adaptor activity, enabled by CPT1A [PMID 38016475]
   input: ZDHHC4 [PMID 38016475]; MAVS [PMID 38016475]
   occurs in: mitochondrial outer membrane [PMID 14517221]
   part of: positive regulation of innate immune response [PMID 38016475]
   directly positively regulates (+) step 2 (ZDHHC4 palmitoyltransferase activity) [PMID 38016475]
2. palmitoyltransferase activity, enabled by ZDHHC4 [PMID 35606353]
   input: MAVS [PMID 38016475]
   occurs in: endoplasmic reticulum [PMID 21926431]
   part of: positive regulation of innate immune response [PMID 35606353]
   directly positively regulates (+) step 3 (MAVS signaling adaptor activity) [PMID 35606353]
3. signaling adaptor activity, enabled by MAVS [PMID 20451243]
   input: TRAF3IP3 [PMID 16858409]
   occurs in: mitochondrial outer membrane [PMID 16127453]
   part of: cytoplasmic pattern recognition receptor signaling pathway [PMID 16125763]
   directly positively regulates (+) step 4 (TRAF3IP3 protein-macromolecule adaptor activity) [PMID 20451243]
4. protein-macromolecule adaptor activity, enabled by TRAF3IP3 [PMID 31390091]
   occurs in: mitochondrial outer membrane [PMID 31390091]
   part of: cytoplasmic pattern recognition receptor signaling pathway [PMID 31390091]